EC 2.4.2.6: nucleoside deoxyribosyltransferase (BRENDA) (part 1 of 5)
Reaction: 2-deoxy-D-ribosyl-base1 + base2 = 2-deoxy-D-ribosyl-base2 + base1
Class: Transferases > Glycosyltransferases > Pentosyltransferases
Synonyms: 2'-deoxyribosyltransferase, 2'-N-deoxyribosyltransferase, deoxynucleoside 5-monophosphate N-glycosidase, deoxyribose transferase, deoxyribosyltransferase, nucleoside, DRTase I, DRTase II, N-deoxyribosyltransferase, N-deoxyribosyltransferase II, NDRT, NdRT-II, NDT, NDT-II, NDT4, NTD, nucleoside 2'-deoxyribosyltransferase, nucleoside 2'-deoxyribosyltransferase type II, nucleoside 2-deoxyribosyltransferase, nucleoside deoxyribosyltransferase I, nucleoside deoxyribosyltransferase II, nucleoside N-deoxyribosyltransferase, nucleoside trans-N-deoxyribosylase, purine(pyrimidine) nucleoside:purine(pyrimidine) deoxyribosyl transferase, RCL, trans-deoxyribosylase, trans-N-deoxyribosylase, trans-N-glycosidase, transdeoxyribosylase, YejD

Protein in Lactobacillus helveticus: studied in [Roush 1958, Holguin 1975, Danzin 1974, Danzin 1976, Uerkvitz 1971, Cardinaud 1979, Okuyama 2003, Mueller 1996]; nucleoside deoxyribosyltransferase-I and nucleoside deoxyribosyltransferase-I [Cardinaud 1978]; ptd (Q8RLY5) [Kaminski 2002]; ntd (Q8RLY4) [Li 2019]
Reaction and mechanism in Lactobacillus helveticus: 2-deoxy-D-ribosyl-base1 + base2 = 2-deoxy-D-ribosyl-base2 + base1 (ping-pong bi bi mechanism) [Cardinaud 1978, Danzin 1974, Danzin 1976]
Natural substrates and products in Lactobacillus helveticus: specific role for DRTase I in the metabolism of deoxyinosine [Kaminski 2002]; 2-deoxy-D-ribosyl-base1 + base2 -> 2-deoxy-D-ribosyl-base2 + base1 [Li 2019]
Substrates and products in Lactobacillus helveticus: deoxyadenosine + cytosine <=> adenine + deoxycytidine [Roush 1958, Danzin 1976]; deoxyadenosine + hypoxanthine <=> adenine + deoxyinosine + 7-(beta-D-2'-deoxyribufuranosyl)hypoxanthine [Roush 1958]; deoxyadenosine + thymine <=> adenine + thymidine [Roush 1958]; deoxyadenosine + uracil <=> adenine + deoxyuridine [Roush 1958]; deoxyadenosine + xanthine <=> adenine + deoxyxanthosine [Roush 1958]; deoxycytidine + adenine <=> cytosine + deoxyadenosine [Roush 1958, Cardinaud 1978, Holguin 1975, Danzin 1976, Uerkvitz 1971]; deoxycytidine + cytosine -> cytosine + deoxycytidine [Roush 1958]; deoxycytidine + guanine <=> cytosine + deoxyguanosine [Roush 1958, Uerkvitz 1971]; deoxycytidine + hypoxanthine <=> cytosine + deoxyinosine [Roush 1958, Uerkvitz 1971]; deoxycytidine + thymine <=> cytosine + thymidine [Roush 1958]; deoxycytidine + xanthine <=> cytosine + xanthosine [Roush 1958]; deoxyguanosine + adenine <=> guanine + deoxyadenosine [Roush 1958, Uerkvitz 1971]; deoxyguanosine + cytosine <=> guanine + deoxycytidine [Roush 1958, Danzin 1976]; deoxyguanosine + hypoxanthine <=> guanine + deoxyinosine [Roush 1958]; deoxyguanosine + thymine <=> guanine + thymidine [Roush 1958]; deoxyguanosine + uracil <=> guanine + deoxyuridine [Roush 1958]; deoxyguanosine + xanthine <=> guanine + deoxyxanthine [Roush 1958]; deoxyinosine + 8-azaguanine <=> hypoxanthine + deoxy-8-azaguanosine [Roush 1958]; deoxyinosine + 8-azaxanthine <=> hypoxanthine + deoxy-8-azaxanthosine [Roush 1958]; deoxyinosine + adenine <=> hypoxanthine + deoxyadenosine [Roush 1958, Cardinaud 1978, Danzin 1974, Danzin 1976, Uerkvitz 1971]; deoxyinosine + cytosine <=> hypoxanthine + deoxycytidine [Roush 1958]; deoxyinosine + guanine <=> hypoxanthine + deoxyguanosine [Roush 1958]; deoxyinosine + thymine <=> hypoxanthine + thymidine [Roush 1958]; deoxyinosine + uracil <=> hypoxanthine + deoxyuridine [Roush 1958]; deoxyinosine + uric acid <=> hypoxanthine + 9-(2-deoxy-beta-D-ribofuranosyl)-7,9-dihydro-3H-purine-2,6,8-trione [Roush 1958]; 5'-fluoro-5'-thymidine + adenine -> 5'-fluoro-5'-deoxythymine + adenosine (deoxyribosyltransferase II) [Cardinaud 1978]; nucleoside deoxyribosyltransferase I is strictly specific for transfer between purine bases. Nucleoside deoxyribosyltransferase II catalyzes the transfer of the deoxyribosyl moiety between purines or pyrimidines as well as from a purine to a pyrimidine [Cardinaud 1978]; thymidine + xanthine -> 9-deoxyribosylxanthine + 7-deoxyribosylxanthine (product: 20% 9-deoxyribosylxanthine + 80% 7-deoxyribosylxanthine) [Cardinaud 1978]
Substrates and products in Lactobacillus helveticus: thymidine + 1-deaza-8-aza-adenine -> thymine + 2'-deoxy-1-deaza-8-aza-adenosine (21% of substrate converted into deoxynucleoside after 2 h) [Holguin 1975]; thymidine + 1-deaza-adenine -> thymine + 2'-deoxy-1-deaza-adenosine (6.2% of substrate converted into deoxynucleoside after 2 h) [Holguin 1975]; thymidine + 2,6-diaminopurine -> thymine + 9-(2-deoxy-beta-D-ribofuranosyl)-2,6-diaminopurine (53.4% of substrate converted into deoxynucleoside after 2 h) [Holguin 1975]; thymidine + 2-amino-6-methyl-mercaptopurine <=> thymine + 9-(2-deoxy-beta-D-ribofuranosyl)-2-amino-6-methylmercaptopurine [Holguin 1975]; thymidine + 2-aminopurine <=> thymine + 9-(2-deoxy-beta-D-ribofuranosyl)-2-aminopurine [Holguin 1975]; thymidine + 2-hydroxy-6-mercaptopurine <=> ? (product: 2 products) [Holguin 1975]; thymidine + 2-mercaptoadenine <=> ? (product: 2 products) [Holguin 1975]; thymidine + 2-mercaptopurine <=> ? (product: 2 products) [Holguin 1975]; thymidine + 3-deaza-8-aza-2-aminopurine -> thymine + 9-(2-deoxy-beta-D-ribofuranosyl)-3-deaza-8-aza-aminopurine (39.7% of substrate converted into deoxynucleoside after 2 h) [Holguin 1975]; thymidine + 3-deaza-8-aza-adenine -> thymine + 2'-deoxy-3-deaza-8-aza-adenosine (3.5% of substrate converted into deoxynucleoside after 2 h) [Holguin 1975]; thymidine + 4-amino-5-carboxamide-imidazole -> thymine + ? (12.3% of substrate converted into deoxynucleoside after 2 h) [Holguin 1975]; thymidine + 4-amino-pyrazolopyrimidine -> thymine + ? (0.37% of substrate converted into deoxynucleoside after 2 h) [Holguin 1975]; thymidine + 5,6-dimethyl-benzimidazole -> thymine + ? (37.7% of substrate converted into deoxynucleoside after 2 h) [Holguin 1975]; thymidine + 6-benzylaminopurine <=> thymine + 9-(2-deoxy-beta-D-ribofuranosyl)-6-benzylaminopurine [Holguin 1975]; thymidine + 6-chloropurine <=> thymine + 9-(2-deoxy-beta-D-ribofuranosyl)-6-chloropurine [Holguin 1975]; thymidine + 6-dimethylaminopurine <=> thymine + 9-(2-deoxy-beta-D-ribofuranosyl)-6-dimethylaminopurine [Holguin 1975]; thymidine + 6-hydrazinepurine <=> ? (product: several products observed) [Holguin 1975]; thymidine + 6-iodopurine -> thymine + 9-(2-deoxy-beta-D-ribofuranosyl)-6-iodopurine (65.6% of substrate converted into deoxynucleoside after 2 h) [Holguin 1975]; thymidine + 6-mercaptoguanine -> thymine + 6-mercaptoguanosine (52.1% of substrate converted into deoxynucleoside after 2 h) [Holguin 1975]; thymidine + 6-mercatopurine -> thymine + 9-(2-deoxy-beta-D-ribofuranosyl)-6-mercaptopurine (56.5% of substrate converted into deoxynucleoside after 2 h) [Holguin 1975]
Substrates and products in Lactobacillus helveticus: thymidine + 6-methoxypurine <=> thymine + 9-(2-deoxy-beta-D-ribofuranosyl)-6-methoxypurine [Holguin 1975]; thymidine + 6-methylaminopurine <=> thymine + 9-(2-deoxy-beta-D-ribofuranosyl)-6-methylaminopurine [Holguin 1975]; thymidine + 6-methylpurine <=> thymine + 9-(2-deoxy-beta-D-ribofuranosyl)-6-methylpurine [Holguin 1975]; thymidine + 6-n-hexylaminopurine <=> thymine + 9-(2-deoxy-beta-D-ribofuranosyl)-6-n-hexylaminopurine [Holguin 1975]; thymidine + 6-n-hexylmercaptopurine <=> thymine + 9-(2-deoxy-beta-D-ribofuranosyl)-6-n-hexylmercaptopurine [Holguin 1975]; thymidine + 6-phenylaminopurine <=> thymine + 9-(2-deoxy-beta-D-ribofuranosyl)-6-phenylaminopurine [Holguin 1975]; thymidine + 7-hydroxy-1,2,5-selenadiazolopyridine -> thymine + ? (29.2% of substrate converted into deoxynucleoside after 2 h) [Holguin 1975]; thymidine + 8-aza-2,6-diaminopurine -> thymine + 9-(2-deoxy-beta-D-ribofuranosyl)-8-aza-2,6-diaminopurine (59.6% of substrate converted into deoxynucleoside after 2 h) [Holguin 1975]; thymidine + 8-azaguanine -> thymine + 2'-deoxy-8-azaguanosine (16.0% of substrate converted into deoxynucleoside after 2 h) [Holguin 1975]; thymidine + 8-azaxanthine -> thymine + 2'-deoxy-8-azaxanthosine [Holguin 1975]; thymidine + adenine <=> thymine + 2'-deoxyadenosine [Holguin 1975]; thymidine + benzimidazole -> thymine + ? (33.1% of substrate converted into deoxynucleoside after 2 h) [Holguin 1975]; thymidine + guanine -> thymine + 2'-deoxyguanosine (42.3% of substrate converted into deoxynucleoside after 2 h) [Holguin 1975]; thymidine + hypoxanthine <=> thymine + 2'-deoxyinosine [Holguin 1975]; thymidine + purine <=> thymine + 9-(2-deoxy-beta-D-ribofuranosyl)-purine [Holguin 1975]; thymidine + theophylline -> thymine + 2'-deoxytheophylline riboside [Holguin 1975]; thymidine + xanthine <=> thymine + xanthosine [Holguin 1975]; deoxyadenosine + adenine -> adenine + deoxyadenosine [Danzin 1976]; deoxyguanosine + adenine -> guanine + deoxyadenosine [Danzin 1976]; deoxyinosine + cytosine -> hypoxanthine + deoxycytidine [Danzin 1976]; thymidine + cytosine -> thymine + 2'-deoxycytidine [Danzin 1976, Uerkvitz 1971, Cardinaud 1979, Okuyama 2003]; deoxyuridine + adenine -> deoxyadenosine + uracil [Uerkvitz 1971]; deoxyuridine + guanine -> deoxyguanosine + uracil [Uerkvitz 1971]; deoxyuridine + hypoxanthine -> deoxyinosine + uracil [Uerkvitz 1971]; thymidine + adenine -> thymine + 2'-deoxyadenosine [Uerkvitz 1971, Okuyama 2003]
Substrates and products in Lactobacillus helveticus: thymidine + guanine -> 2'-deoxyguanosine + thymine [Uerkvitz 1971]; thymidine + hypoxanthine -> deoxyinosine + thymine [Uerkvitz 1971]; thymidine + uracil -> deoxyuridine + thymine [Uerkvitz 1971]; thymidine + 2-pyrimidinol -> thymine + ? [Cardinaud 1979]; thymidine + 2-thio-4-pyrimidinal -> thymine + ? [Cardinaud 1979]; thymidine + 2-thio-5-methyl-4-pyrimidinol -> thymine + ? [Cardinaud 1979]; thymidine + 4,6-pyrimidinediol -> thymine + ? [Cardinaud 1979]; thymidine + 4-amino-2-pyrimidinethiol -> thymine + ? [Cardinaud 1979]; thymidine + 4-amino-6-pyrimidinol -> thymine + ? [Cardinaud 1979]; thymidine + 4-methyl-2-pyrimidinol -> thymine + ? [Cardinaud 1979]; thymidine + 4-pyrimidinol -> thymine + ? [Cardinaud 1979]; thymidine + 5-bromouracil -> thymine + 2'-deoxy-5-bromouridine [Cardinaud 1979]; thymidine + 5-fluorouracil -> thymine + 2'-deoxy-5-fluorouridine [Cardinaud 1979]; thymidine + 5-hydroxyuracil -> thymine + 2'-deoxy-5-hydroxyuridine [Cardinaud 1979]; thymidine + 5-methylcytosine -> thymine + 2'-deoxy-5-methylcytosine [Cardinaud 1979]; thymidine + 5-nitrouracil -> thymine + 2'-deoxy-5-nitrouridine [Cardinaud 1979]; thymidine + 5-thiouracil -> thymine + 2'-deoxy-5-thiouridine [Cardinaud 1979]; thymidine + 6-methyl-cis-triazine-3,5-diol -> thymine + ? [Cardinaud 1979]; thymidine + cis-triazine-3,5-diol -> thymine + ? [Cardinaud 1979]; thymidine + uracil -> thymine + 2'-deoxyuridine [Cardinaud 1979]; DRTase I is strictly specific for transfer between purine bases. DRTase II catalyzes the transfer of the deoxyribosyl moiety between purines or pyrimidines as well as from a purine to a pyrimidine [Kaminski 2002]; DRTase I is specific for purines with preference for deoxyinosine, deoxyadenosine, deoxyguanosine as donor substrates [Kaminski 2002]; thymidine + guanine -> thymine + 2'-deoxyguanosine [Okuyama 2003]; deoxycytidine + 1,N2-epsilon-guanine -> cytosine + ? (deoxyribosylation at the N9 atom) [Mueller 1996]; deoxycytidine + 1,N6-epsilon-adenine -> cytosine + ? (deoxyribosylation at the N9 atom) [Mueller 1996]; deoxycytidine + 3,N4-epsilon-cytosine -> cytosine + ? (deoxyribosylation at the N9 atom) [Mueller 1996]; deoxycytidine + 5,6,7,9-tetrahydro-7-acetoxy-9-oxoimidazo[1,2-a]purine -> cytosine + ? (deoxyribosylation at the N9 atom) [Mueller 1996]; deoxycytidine + C8-aminoguanine -> cytosine + 2'-deoxy-8-aminoguanosine (deoxyribosylation at the N9 atom) [Mueller 1996]; deoxycytidine + C8-methylguanine -> cytosine + 2'-deoxy-8-methylguanosine (deoxyribosylation at the N9 atom) [Mueller 1996]
Substrates and products in Lactobacillus helveticus: deoxycytidine + N2,3-epsilon-guanine -> cytosine + ? (deoxyribosylation at the N9 atom) [Mueller 1996]; deoxycytidine + N2-(2-oxoethyl)guanine -> cytosine + 2'-deoxy-N2-(2-oxoethyl)guanosine (deoxyribosylation at the N9 atom) [Mueller 1996]; deoxycytidine + pyrimido[1,2-a]purin-10(3H)-one -> cytosine + ? (deoxyribosylation at the N9 atom) [Mueller 1996]; 2'-deoxyinosine + cytosine -> 2'-deoxycytidine + hypoxanthine [Li 2019]; 2'-deoxythymidine + 5-azacytosine -> 5-aza-2'-deoxycytidine + thymine [Li 2019]; NDT is highly specific for 20-deoxynucleoside because Glu98 of NDT forms a hydrogen bond with 3'-OH of 2'-deoxynucleoside. When the sugar donor is a ribonucleoside, Glu98 forms a hydrogen bond with 2'-OH of ribose and the enzyme is inactive. Usage of an indophenol colorimetric assay [Li 2019]
Inhibitors (-) in Lactobacillus helveticus: Tris [Roush 1958]; adenine [Cardinaud 1978, Danzin 1976]; cytosine [Cardinaud 1978, Danzin 1976]; deoxyadenosine [Cardinaud 1978]; deoxycytidine [Cardinaud 1978, Danzin 1976]; deoxyinosine [Cardinaud 1978]; hypoxanthine [Cardinaud 1978]; Tris (complete inhibition of deoxyribosyltransferase I at 0.1 M, pH 6.9. 62% inhibition of nucleoside deoxyribosyltransferase I at 0.8 M, pH 5.9) [Cardinaud 1978]; amino-pyrrolo-pyrimidine (12.1 mM, complete inhibition of the reaction with adenine and deoxycytidine) [Holguin 1975]; Hydroxypyrrolopyrimidine (0.33 mM, 66% inhibition of the reaction with adenine and deoxycytidine) [Holguin 1975]; imidazole (12.1 mM, 76% inhibition of the reaction with adenine and deoxycytidine) [Holguin 1975]; deoxyadenosine (linear competitive inhibition of deoxyinosine and linear non-competitive inhibition of adenine) [Danzin 1974]; deoxyadenosine (linear competitive inhibition of deoxycytidine) [Danzin 1976]
Ki in Lactobacillus helveticus: 0.021 mM for adenine [Cardinaud 1978, Danzin 1976]; 0.039 mM for adenine [Cardinaud 1978]; 0.079 mM for hypoxanthine [Cardinaud 1978]; 0.092 mM for deoxyadenosine [Cardinaud 1978, Danzin 1976]; 0.095 mM for deoxycytidine [Cardinaud 1978, Danzin 1976]; 0.17 mM for cytosine [Cardinaud 1978, Danzin 1976]; 0.34 mM for deoxyinosine [Cardinaud 1978]; 0.43 mM for deoxyadenosine [Cardinaud 1978]
KM in Lactobacillus helveticus: 0.019 mM for adenine (reaction with deoxycytidine) [Cardinaud 1978, Danzin 1976]; 0.041 mM for deoxyinosine [Cardinaud 1978]; 0.086 mM for hypoxanthine [Cardinaud 1978]; 0.09 mM for deoxycytidine [Cardinaud 1978]; 0.12 mM for deoxyadenosine [Cardinaud 1978]; 0.22 mM for cytosine [Cardinaud 1978]; 0.35 mM for deoxyinosine [Cardinaud 1978]; 0.45 mM for deoxyadenosine [Cardinaud 1978]; 0.0073 mM for adenine (reaction with deoxyinosine) [Danzin 1976]; 0.008 mM for adenine (reaction with deoxyguanosine) [Danzin 1976]; 0.021 mM for adenine (reaction with deoxyadenosine) [Danzin 1976]; 0.073 mM for cytosine (reaction with deoxyinosine) [Danzin 1976]; 0.077 mM for cytosine (reaction with deoxyguanosine) [Danzin 1976]; 0.09 mM for deoxycytidine (reaction with adenine) [Danzin 1976]; 0.092 mM for deoxyadenosine (reaction with adenine) [Danzin 1976]; 0.095 mM for deoxycytidine (reaction with cytosine) [Danzin 1976]; 0.12 mM for deoxyadenosine (reaction with cytosine) [Danzin 1976]; 0.17 mM for cytosine (reaction with deoxycytidine) [Danzin 1976]; 0.22 mM for cytosine (reaction with deoxyadenosine) [Danzin 1976]; 0.346 mM for deoxyguanosine (reaction with adenine) [Danzin 1976]; 0.37 mM for deoxyguanosine (reaction with cytosine) [Danzin 1976]; 3.4 mM for deoxyinosine (reaction with adenine) [Danzin 1976]; 3.5 mM for deoxyinosine (reaction with cytosine) [Danzin 1976]
Specific activity in Lactobacillus helveticus: 60 µmol/min/mg [Danzin 1974]; 0.8 µmol/min/mg (reaction with deoxyinosine and adenine) [Danzin 1976]; 7.75 µmol/min/mg (reaction with thymidine and cytosine) [Danzin 1976]; 43 µmol/min/mg (reaction with deoxycytidine and adenine) [Danzin 1976]; 23.1 µmol/min/mg [Uerkvitz 1971]; 0.13 µmol/min/mg (purified recombinant wild-type enzyme, pH 6.0, 37°C, substrate 2',3'-dideoxyinosine) [Li 2019]; 0.86 µmol/min/mg (purified recombinant mutant NDT G10S, pH 6.0, 37°C, substrate 2',3'-dideoxyinosine) [Li 2019]
Function in Lactobacillus helveticus: homologous modeling submitting the three-dimensional structure of LlNDT (PDB ID 1F8X), and ligand interaction analysis, modeling of active site involved in the enzyme-substrate interaction [Li 2019]; physiological function (nucleoside deoxyribosyltransferase II (NDT) catalyzes the transglycosylation reaction of the 2'-deoxyribose moiety between purine and/or pyrimidine bases) [Li 2019]
Variants in Lactobacillus helveticus: G10S (site-directed mutagenesis, the NDT mutant displays improved activity for dideoxynucleoside) [Li 2019]; establishment of a site-saturation mutagenesis (SSM) library for LhNDT, analysis of enzyme-substrate interactions and amino acids near the NDT substrate-binding sites. Site-directed mutagenesis of resdieues Gly10, Ala11 and Leu96, high-throughput screening [Li 2019]
Subunits in Lactobacillus helveticus: x * 24000, SDS-PAGE [Kaminski 2002]
Molecular weight in Lactobacillus helveticus: 86000 Da [Cardinaud 1978]; 82000 Da (gel filtration) [Uerkvitz 1971]; 24000 Da (x * 24000, SDS-PAGE) [Kaminski 2002]
pH optimum in Lactobacillus helveticus: 5.8 [Roush 1958, Cardinaud 1978]; 6 (assay at) [Li 2019]
Temperature optimum in Lactobacillus helveticus: 37 °C (assay at) [Li 2019]
pH stability in Lactobacillus helveticus: 4 (61°C, 30 min, about 30% loss of activity) [Roush 1958]; 6.5 (61°C, 30 min, maximal stability) [Roush 1958]; 8 (61°C, 30 min, about 15% loss of activity) [Roush 1958]; 8.5 (61°C, 30 min, about 70% of maximal activity) [Roush 1958]; 6.5 (optimal stability) [Cardinaud 1978]
Thermal stability in Lactobacillus helveticus: 55 °C (pH 6.3, 10 min, stable below) [Roush 1958]; 90 °C (pH 6.3, 10 min, 75% loss of activity) [Roush 1958]
Storage in Lactobacillus helveticus: -50°C, stable for several months either in the lyophilized form or disolved in freshly distilled water [Uerkvitz 1971]
Crystal structure in Lactobacillus helveticus: microdiffusion by means of equilibrium dialysis is used to crystallize the enzyme [Uerkvitz 1971]
Cloning in Lactobacillus helveticus: expression in Escherichia coli [Kaminski 2002]; gene ndt, DNA and amino acid sequence determination and analysis, recombinant expression of enzyme NDT in Escherichia coli strain BL21(DE3), coexpression with gene cda encoding the cytidine deaminase from Escherichia coli [Li 2019]
Application in Lactobacillus helveticus: synthesis (development of a practical method for enzymatic synthesis of deoxyguanosine by the combination of transglycosylation with NdRT-II from thymidine to a 2-amino-6-substituted purine, and the hydrolysis reaction with bacterial adenosine deaminase) [Okuyama 2003]
Names used in Lactobacillus helveticus: nucleoside deoxyribosyltransferase I (purine nucleoside:purine deoxyribosyltransferase:strictly specific for transfer between purine bases) [Cardinaud 1978]; nucleoside deoxyribosyltransferase II (purine(pyrimidine) nucleoside:purine(pyrimidine) deoxyribosyltransferase:catalyzes the transfer of the deoxyribosyl moiety between purines or pyrimidines as well as from a purine to a pyrimidine) [Cardinaud 1978]; LhNDT [Li 2019]; NDT [Li 2019]; nucleoside deoxyribosyltransferase II [Li 2019]

Protein in Lactobacillus leichmannii: studied in [Cook 1990, Huang 1983, Becker 1996, Porter 1995, Kaminski 2008b, Vichier-Guerre 2016, Yoo 2022]; DR_2017 (Q9RSV5) [Kaminski 2008a]; ntd (Q9R5V5) [Kaminski 2013, Fresco-Taboada 2013, Del Arco 2019b]
Reaction and mechanism in Lactobacillus leichmannii: 2-deoxy-D-ribosyl-base1 + base2 = 2-deoxy-D-ribosyl-base2 + base1 (reaction mechanism with oxocarbenium ion as the reaction intermediate, overview) [Del Arco 2019b]
Natural substrates and products in Lactobacillus leichmannii: 2-deoxy-D-ribosyl-base1 + base2 -> 2-deoxy-D-ribosyl-base2 + base1 [Fresco-Taboada 2013, Del Arco 2019b, Yoo 2022]
Substrates and products in Lactobacillus leichmannii: thymidine + 6-methylthio-8-trifluoromethylpurine -> thymine + 9-(2-deoxy-beta-D-ribofuranosyl)-6-methylthio-8-trifluoromethylpurine [Huang 1983]; thymidine + 8-bromoadenine -> thymine + 2'-deoxy-8-bromoadenosine [Huang 1983]; thymidine + 8-chloroadenine -> thymine + 2'-deoxy-8-chloroadenosine (product: 3-deoxyribonucleoside + 9-deoxyribonucleoside) [Huang 1983]; thymidine + 8-chlorotheophylline -> thymine + 9-(2-deoxy-beta-D-ribofuranosyl)-8-chlorotheophylline [Huang 1983]; thymidine + 8-methyladenine -> thymine + 2'-deoxy-8-methyladenosine [Huang 1983]; thymidine + 8-trifluoromethyladenine -> thymine + 2'-deoxy-8-trifluoromethyladenosine [Huang 1983]; thymidine + adenine -> thymine + 2'-deoxyadenosine (product: 3-deoxyribonucleoside) [Huang 1983]; 2'-deoxycytidine + 6-chloroguanine -> cytosine + 2'-deoxy-6-chloroguanosine (DRTase II) [Becker 1996]; deoxyadenosine + cytosine -> adenine + deoxycytidine (DRTase II) [Becker 1996]; deoxycytidine + 1,7-dimethylguanine -> cytosine + deoxy-1,7-dimethylguanosine (DRTase II) [Becker 1996]; deoxycytidine + adenine <=> cytosine + deoxyadenosine [Becker 1996]; deoxycytidine + guanine <=> cytosine + deoxyguanosine [Becker 1996]; deoxyguanosine + cytosine -> guanine + deoxycytidine [Becker 1996]; deoxyinosine + 1,7-dimethylguanine -> hypoxanthine + deoxy-1,7-dimethylguanosine (DRTase I) [Becker 1996]; deoxyinosine + 6-chloroguanine -> hypoxanthine + deoxy-6-chloroguanosine (DRTase I) [Becker 1996]; deoxyinosine + adenine <=> hypoxanthine + deoxyadenosine (DRTase I) [Becker 1996]; deoxyinosine + cytosine -> hypoxanthine + deoxycytidine (DRTase II) [Becker 1996]; deoxyinosine + guanine -> hypoxanthine + deoxyguanosine (DRTase I) [Becker 1996]; deoxyinosine + thymine -> hypoxanthine + thymidine (DRTase II) [Becker 1996]; DRTase I is strictly specific for transfer between purine bases. DRTase II catalyzes the transfer of the deoxyribosyl moiety between purines or pyrimidines as well as from a purine to a pyrimidine [Becker 1996]; thymidine + adenine -> thymine + 2'-deoxyadenosine (DRTase II) [Becker 1996]; thymidine + cytosine -> thymine + 2'-deoxycytidine [Becker 1996]; thymidine + guanine -> thymine + 2'-deoxyguanosine (DRTase II) [Becker 1996]; 2',3'-dideoxycytidine + adenine -> 2',3'-dideoxyadenosine + cytosine [Kaminski 2008a]; 2',3'-dideoxycytidine + hypoxanthine -> 2',3'-dideoxyinosine + cytosine [Kaminski 2008a]; 2',3'-dideoxyguanosine + thymine -> 2',3'-dideoxythymidine + guanine [Kaminski 2008a]
Substrates and products in Lactobacillus leichmannii: 2',3'-dideoxyinosine + adenine -> 2',3'-dideoxyadenosine + hypoxanthine [Kaminski 2008a]; 2',3'-dideoxythymidine + adenine -> 2',3'-dideoxyadenosine + thymine [Kaminski 2008a]; 2',3'-dideoxyuridine + cytosine -> 2',3'-dideoxycytidine + uracil [Kaminski 2008a]; 2',3'didehydro-2',3'-dideoxythymidine + adenine -> 2',3'didehydro-2',3'-dideoxyadenosine + thymine [Kaminski 2008a]; 2'-deoxycytidine + adenine -> 2'-deoxyadenosine + cytosine [Kaminski 2008a, Kaminski 2013]; 2'-deoxycytidine + hypoxanthine -> 2'-deoxyinosine + cytosine [Kaminski 2008a]; 2'-deoxyguanosine + thymine -> 2'-deoxythymidine + guanine [Kaminski 2008a]; 2'-deoxyinosine + adenine -> 2'-deoxyadenosine + hypoxanthine [Kaminski 2008a, Del Arco 2019b]; 2'-deoxythymidine + adenine -> 2'-deoxyadenosine + thymine [Kaminski 2008a]; 2'-deoxyuridine + cytosine -> 2'-deoxycytidine + uracil [Kaminski 2008a]; 2'-deoxyadenosine + 5-fluorouracil -> 2'-deoxy-D-ribosyl-5-fluorouracil + adenine (reaction is catalyzed by mutants F13R/D92S/N123S and F13Q/D92S/N123S) [Kaminski 2013]; 2'-deoxycytidine + 2,6-diaminopurine -> 2,6-diaminopurine 2-deoxy-D-riboside + cytosine (reaction is catalyzed by mutants F13R/D92S/N123S and F13Q/D92S/N123S) [Kaminski 2013]; 2'-deoxycytidine + 5-bromouracil -> 2'-deoxy-5-bromouridine + cytosine (reaction is catalyzed by mutants F13R/D92S/N123S and F13Q/D92S/N123S) [Kaminski 2013]; 2'-deoxycytidine + 6-chloropurine -> 6-chloropurine 2-deoxy-D-ribose 5-phosphate + cytosine (reaction is catalyzed by mutants F13R/D92S/N123S and F13Q/D92S/N123S) [Kaminski 2013]; dCMP + 2,6-dichloropurine -> 2,6-dichloropurin-9-yl-2'-deoxy-beta-D-ribose 5'-phosphate + cytosine (reaction is catalyzed by mutants F13R/D92S/N123S and F13Q/D92S/N123S) [Kaminski 2013]; no activity with 3'-azido-3'-deoxythymidine or 3'-amino-3'-deoxythymidine with adenine as acceptor [Fresco-Taboada 2013]; the enzyme accepts purines or pyrimidines as donor substrates, showing preference for 2'-deoxycytidine > 2'-deoxyuridine > 2'-deoxyadenosine and thymidine > 2'-deoxyguanosine >>> 2'-deoxyinosine, and a similar preference for pyrimidines and purines [Fresco-Taboada 2013]; thymidine + 2,4-di-tert-butoxy-5-(1H-imidazol-4-yl)pyrimidine -> 2,4-di-tert-butoxy-5-(1-beta-D-ribofuranosyl-1H-imidazol-4-yl)pyrimidine + thymine [Vichier-Guerre 2016]; thymidine + 2-(1H-imidazol-4-yl)benzaldehyde -> 2-[1-(2-deoxy-beta-D-ribofuranosyl)-1H-imidazol-4-yl]-benzaldehyde + thymine [Vichier-Guerre 2016]
Substrates and products in Lactobacillus leichmannii: thymidine + 2-fluoro-3-(1H-imidazol-4-yl)pyridine -> 2-fluoro-3-[1-(2-deoxy-beta-D-ribofuranosyl)-1H-imidazol-4-yl]-pyridine + thymine [Vichier-Guerre 2016]; thymidine + 3-(1H-imidazol-4-yl)pyridine -> 3-[1-(2-deoxy-beta-D-ribofuranosyl)-1H-imidazol-4-yl]-pyridine + thymine [Vichier-Guerre 2016]; thymidine + 3-bromo-5-(1H-imidazol-4-yl)pyridine -> 5-bromo-3-[1-(2-deoxy-beta -D-ribofuranosyl)-1H-imidazol-4-yl]-pyridin + thymine [Vichier-Guerre 2016]; thymidine + 4-(1-benzofuran-2-yl)-1H-imidazole -> 1-(2-deoxy-beta-D-ribofuranosyl)-4-(benzofuran-2-yl)-1H-imidazole + thymine [Vichier-Guerre 2016]; thymidine + 4-(1H-imidazol-4-yl)benzonitrile -> 4-[1-(2-deoxy-beta-D-ribofuranosyl)-1H-imidazol-4-yl]-benzonitrile + thymine [Vichier-Guerre 2016]; thymidine + 4-(2,4-difluorophenyl)-1H-imidazole -> 1-(2-deoxy-beta-D-ribofuranosyl)-4-(2,4-difluorophenyl)-1H-imidazole + thymine [Vichier-Guerre 2016]; thymidine + 4-(4-ethoxyphenyl)-1H-imidazole -> 1-(2-deoxy-beta-D-ribofuranosyl)-4-(4-ethoxyphenyl)-1H-imidazole + thymine [Vichier-Guerre 2016]; thymidine + 4-(4-methoxyphenyl)-1H-imidazole -> 1-(2-deoxy-beta-D-ribofuranosyl)-4-(4-methoxyphenyl)-1H-imidazole + thymine [Vichier-Guerre 2016]; thymidine + 4-(6-methoxynaphthalen-2-yl)-1H-imidazole -> 1-(2-deoxy-beta-D-ribofuranosyl)-4-(6-methoxynaphthalen-2-yl)-1H-imidazole + thymine [Vichier-Guerre 2016]; thymidine + 4-(dibenzo[b,d]furan-4-yl)-1H-imidazole -> 1-(2-deoxy-beta-D-ribofuranosyl)-4-(dibenzo[b,d]furan-4-yl)-1H-imidazole + thymine [Vichier-Guerre 2016]; thymidine + 4-(naphthalen-2-yl)-1H-imidazole -> 1-(2-deoxy-beta-D-ribofuranosyl)-4-(naphthalen-2-yl)-1H-imidazole + thymine [Vichier-Guerre 2016]; thymidine + 4-([1,1'-biphenyl]-3-yl)-1H-imidazole -> 1-(2-deoxy-beta-D-ribofuranosyl)-4-(biphenyl-3-yl)-1H-imidazole + thymine [Vichier-Guerre 2016]; thymidine + 4-([1,1'-biphenyl]-4-yl)-1H-imidazole -> 1-(2-deoxy-beta-D-ribofuranosyl)-4-(biphenyl-4-yl)-1H-imidazole + thymine [Vichier-Guerre 2016]; thymidine + 4-([11,21:23,31-terphenyl]-25-yl)-1H-imidazole -> 1-(2-deoxy-beta-D-ribofuranosyl)-4-[(3,5-diphenyl)phenyl]-1H-imidazole + thymine [Vichier-Guerre 2016]; thymidine + 4-phenyl-1H-imidazole -> 1-(2-deoxy-beta-D-ribofuranosyl)-4-phenyl-1H-imidazole + thymine [Vichier-Guerre 2016]; thymidine + 5-(1H-imidazol-4-yl)-1H-indazole -> 1-(2-deoxy-beta-D-ribofuranosyl)-4-(1H-indazol-5-yl)-1H-imidazole + thymine [Vichier-Guerre 2016]; thymidine + 5-(1H-imidazol-4-yl)-1H-indole -> 1-(2-deoxy-beta-D-ribofuranosyl)-4-(1H-indol-5-yl)-1H-imidazole + thymine [Vichier-Guerre 2016]
Substrates and products in Lactobacillus leichmannii: thymidine + 5-(1H-imidazol-4-yl)-2,4-dimethoxypyrimidine -> 2,4-dimethoxy-5-[1-(2-deoxy-beta-D-ribofuranosyl)-1H-imidazol-4-yl]-pyrimidine + thymine [Vichier-Guerre 2016]; thymidine + 5-(1H-imidazol-4-yl)pyrimidin-2-amine -> 2-amino-5-[1-(2-deoxy-beta-D-ribofuranosyl)-1H-imidazol-4-yl]-pyrimidine + thymine [Vichier-Guerre 2016]; thymidine + 5-(1H-imidazol-4-yl)pyrimidine -> 5-[1-(2-deoxy-beta-D-ribofuranosyl)-1H-imidazol-4-yl]-pyrimidine + thymine [Vichier-Guerre 2016]; thymidine + methyl 3-(1H-imidazol-4-yl)benzoate -> methyl 3-[1-(2-deoxy-beta-D-ribofuranosyl)-1H-imidazol-4-yl]-benzoate + thymine [Vichier-Guerre 2016]; thymidine + [4-(1H-imidazol-4-yl)phenyl]methanol -> 1-(2-deoxy-beta-D-ribofuranosyl)-4-(4-hydroxymethylphenyl)-1H-imidazole + thymine [Vichier-Guerre 2016]; 2'-fluoro-2'-deoxyuridine + adenine -> 2'-fluoro-2'-deoxyadenosine + uracil [Yoo 2022]
KM in Lactobacillus leichmannii: 0.03 mM for guanine (reactioin with deoxyinosine) [Becker 1996]; 0.04 mM for adenosine (reaction with deoxyinosine) [Becker 1996]; 0.05 mM for thymidine (reaction with cytosine) [Becker 1996]; 0.05 mM for cytosine (reaction with thymidine) [Becker 1996]; 0.1 mM for deoxyadenosine (reaction with cytosine) [Becker 1996]; 0.12 mM for cytosine (reaction with deoxyadenosine) [Becker 1996]; 0.13 mM for thymine (reaction with deoxyinosine) [Becker 1996]; 0.16 mM for deoxyguanosine (reaction with cytosine) [Becker 1996]; 0.18 mM for cytosine (reaction with deoxyinosine) [Becker 1996]; 0.19 mM for cytosine (reaction with deoxyguanosine) [Becker 1996]; 0.27 mM for deoxyinosine (reaction with guanine) [Becker 1996]; 0.3 mM for adenine (reaction with deoxycytidine) [Becker 1996]; 0.3 mM for deoxyinosine (reaction with thymine) [Becker 1996]; 0.33 mM for deoxyinosine (reaction with adenosine) [Becker 1996]; 0.35 mM for deoxyinosine (reaction with cytosine) [Becker 1996]; 0.48 mM for guanine (reaction with deoxycytidine) [Becker 1996]; 0.48 mM for adenine (reaction with thymidine) [Becker 1996]; 0.51 mM for thymidine (reaction with adenine) [Becker 1996]; 0.52 mM for deoxycytidine (reaction with guanine) [Becker 1996]; 0.52 mM for guanine (reaction with thymidine) [Becker 1996]; 0.55 mM for deoxycytidine (reaction with adenine) [Becker 1996]; 0.63 mM for thymidine (reaction with guanine) [Becker 1996]; 0.25 mM for 2'-deoxycytidine (wild-type) [Kaminski 2008a]; 0.3 mM for 2'-deoxycytidine (mutant G9S) [Kaminski 2008a]; 0.92 mM for 2',3'-dideoxycytidine (mutant G9S) [Kaminski 2008a]; 11 mM for 2'-deoxycytidine (mutant F13R/D92S/N123S, pH 6.0, 37°C) [Kaminski 2013]; 22 mM for 2'-deoxycytidine (mutant F13R/D92S, pH 6.0, 37°C) [Kaminski 2013]; 3.847 mM for 2'-fluoro-2'-deoxyuridine (wild type enzyme, at pH 5.8 and 40°C) [Yoo 2022]; 5.632 mM for 2'-fluoro-2'-deoxyuridine (mutant enzyme, at pH 5.8 and 40°C) [Yoo 2022]
kcat in Lactobacillus leichmannii: 2.54 s-1 for 2',3'-dideoxycytidine (mutant G9S) [Kaminski 2008a]; 12.4 s-1 for 2'-deoxycytidine (mutant G9S) [Kaminski 2008a]; 62.2 s-1 for 2'-deoxycytidine (wild-type) [Kaminski 2008a]; 0.3 s-1 for 2'-deoxycytidine (mutant F13R/D92S, pH 6.0, 37°C) [Kaminski 2013]; 2.1 s-1 for 2'-deoxycytidine (mutant F13R/D92S/N123S, pH 6.0, 37°C) [Kaminski 2013]; 0.000275 s-1 for 2'-fluoro-2'-deoxyuridine (wild type enzyme, at pH 5.8 and 40°C) [Yoo 2022]; 0.0004028 s-1 for 2'-fluoro-2'-deoxyuridine (mutant enzyme, at pH 5.8 and 40°C) [Yoo 2022]
kcat/KM in Lactobacillus leichmannii: 9.1 mM-1 s-1 for 2',3'-dideoxycytidine (mutant G9S) [Kaminski 2008a]; 41 mM-1 s-1 for 2'-deoxycytidine (mutant G9S) [Kaminski 2008a]; 250 mM-1 s-1 for 2'-deoxycytidine (wild-type) [Kaminski 2008a]; 0.0136 mM-1 s-1 for 2'-deoxycytidine (mutant F13R/D92S, pH 6.0, 37°C) [Kaminski 2013]; 0.192 mM-1 s-1 for 2'-deoxycytidine (mutant F13R/D92S/N123S, pH 6.0, 37°C) [Kaminski 2013]

References:
[Roush 1958] Roush, A.H.; Betz, R.F. Purification and properties of trans-N-deoxyribosylase (1958), J. Biol. Chem., 233, 261-266.
[Cardinaud 1978] Cardinaud, R. Nucleoside deoxyribosyltransferase from Lactobacillus helveticus (1978), Methods Enzymol., 51, 446-455.
[Holguin 1975] Holguin, J.; Cardinaud, R. trans-N-Deoxyribosylase: substrate specificity studies. Purine bases as acceptors (1975), Eur. J. Biochem., 54, 515-520.
[Danzin 1974] Danzin, C.; Cardinaud, R. Deoxyribosyl transfer catalysis with trans-N-deoxyribosylase. Kinetic studies of purine-to-purine trans-N-deoxyribosylase (1974), Eur. J. Biochem., 48, 255-262.
[Danzin 1976] Danzin, C.; Cardinaud, R. Deoxyribosyl transfer catalysis with trans-N-deoxyribosylase. Kinetic study of purine(pyrimidine) to pyrimidine(purine) trans-N-deoxyribosylase (1976), Eur. J. Biochem., 62, 365-372.
[Uerkvitz 1971] Uerkvitz, W. Trans-N-deoxyribosylase from Lactobacillus helveticus. Crystallization and properties (1971), Eur. J. Biochem., 23, 387-395.
[Cook 1990] Cook, W.J.; Short, S.A.; Ealick, S.E. Crystallization and preliminary X-ray investigation of recombinant Lactobacillus leichmannii nucleoside deoxyribosyltransferase (1990), J. Biol. Chem., 265, 2682-2683.
[Huang 1983] Huang, M.C.; Montgomery, J.A.; Thorpe, M.C.; Stewart, E.L.; Secrist III, J.A.; Blakley, R.L. Formation of 3-(2-deoxyribofuranosyl) and 9-(2-deoxyribofuranosyl) nucleosides of 8-substituted purines by nucleoside deoxyribosyltransferase (1983), Arch. Biochem. Biophys., 222, 133-144.
[Cardinaud 1979] Cardinaud, R.; Holguin, J. Nucleoside deoxyribosyltransferase-II from Lactobacillus helveticus Substrate specificity studied. Pyrimidine bases as acceptors (1979), Biochim. Biophys. Acta, 568, 339-347.
[Becker 1996] Becker, J.; Brendel, M. Rapid purification and characterization of two distinct N-deoxyribosyltransferases of Lactobacillus leichmannii (1996), Biol. Chem. Hoppe-Seyler, 377, 357-362.
[Kaminski 2002] Kaminski, P.A. Functional cloning, heterologous expression, and purification of two different N-deoxyribosyltransferases from Lactobacillus helveticus (2002), J. Biol. Chem., 277, 14400-14407.
[Okuyama 2003] Okuyama, K.; Shibuya, S.; Hamamoto, T.; Noguchi, T. Enzymatic synthesis of 2'-deoxyguanosine with nucleoside deoxyribosyltransferase-II (2003), Biosci. Biotechnol. Biochem., 67, 989-995.
[Mueller 1996] Mueller, M.; Hutchinson, L.K.; Guengerich, F.P. Addition of deoxyribose to guanine and modified DNA bases by Lactobacillus helveticus trans-N-deoxyribosylase (1996), Chem. Res. Toxicol., 9, 1140-1144.
[Porter 1995] Porter, D.J.T.; Short, S.A. Nucleoside 2-deoxyribosyltransferase. Pre-steady-state kinetic analysis of native enzyme and mutant enzyme with an alanyl residue replacing Glu-98 (1995), J. Biol. Chem., 270, 15557-15562.
[Kaminski 2008a] Kaminski, P.A.; Dacher, P.; Dugue, L.; Pochet, S. In vivo reshaping the catalytic site of nucleoside 2-deoxyribosyltransferase for dideoxy- and didehydronucleosides via a single amino acid substitution (2008), J. Biol. Chem., 283, 20053-20059.
[Kaminski 2008b] Kaminski, P.A.; Dugue, L.; Pochet, S. Expanding substrate specificity of nucleoside 2-deoxyribosyltransferase (2008), Nucleic Acids Symp. Ser., 52, 495-496.
[Kaminski 2013] Kaminski, P.A.; Labesse, G. Phosphodeoxyribosyltransferases: designed enzymes for deoxyribonucleotide synthesis (2013), J. Biol. Chem., 288, 6534-6541.
[Fresco-Taboada 2013] Fresco-Taboada, A.; de la Mata, I.; Arroyo, M.; Fernandez-Lucas, J. New insights on nucleoside 2'-deoxyribosyltransferases: a versatile biocatalyst for one-pot one-step synthesis of nucleoside analogs (2013), Appl. Microbiol. Biotechnol., 97, 3773-3785.
[Vichier-Guerre 2016] Vichier-Guerre, S.; Dugue, L.; Bonhomme, F.; Pochet, S. Expedient and generic synthesis of imidazole nucleosides by enzymatic transglycosylation (2016), Org. Biomol. Chem., 14, 3638-3653.
[Li 2019] Li, J.; Yu, L.; Li, J.; Xie, L.; Zhang, R.; Wang, H. Establishment of a high throughput-screening system for nucleoside deoxyribosyltransferase II mutant enzymes with altered substrate specificity (2019), J. Biosci. Bioeng., 128, 22-27 .
[Del Arco 2019b] Del Arco, J.; Perona, A.; Gonzalez, L.; Fernandez-Lucas, J.; Gago, F.; Sanchez-Murcia, P.A. Reaction mechanism of nucleoside 2-deoxyribosyltransferases free-energy landscape supports an oxocarbenium ion as the reaction intermediate (2019), Org. Biomol. Chem., 17, 7891-7899 .
[Yoo 2022] Yoo, Y.J.; Choi, K.H.; Kim, B.K.; Choi, S.S.; Kim, E.S. Isolation and characterization of engineered nucleoside deoxyribosyltransferase with enhanced activity toward 2'-fluoro-2'-deoxynucleoside (2022), J. Microbiol. Biotechnol., 32, 1041-1046.